UMP biosynthesis via de novo pathway in Bradyrhizobium sp. (strain BTAi1 / ATCC BAA-1182)

Class: Pyrimidine metabolism

Sub-pathway: (S)-dihydroorotate from bicarbonate
Step 2 of 3: Aspartate carbamoyltransferase catalytic subunit, gene pyrB (BBta_4725), UniProt A5EKQ8, EC 2.1.3.2
  carbamoyl phosphate + L-aspartate = N-carbamoyl-L-aspartate + phosphate + H(+) [RHEA:20013]
  Evidence for the pathway: by sequence model

Sub-pathway: orotate from (S)-dihydroorotate (quinone route)
Step 1 of 1: Dihydroorotate dehydrogenase (quinone), gene pyrD (BBta_0793), UniProt A5EA61, EC 1.3.5.2
  (S)-dihydroorotate + a quinone = orotate + a quinol [RHEA:30187]
  Cofactors: FMN
  Location: Cell membrane; Peripheral membrane protein
  Evidence for the pathway: by sequence model

Sub-pathway: UMP from orotate
Step 1 of 2: Orotate phosphoribosyltransferase, gene pyrE (BBta_7360), UniProt A5EST0, EC 2.4.2.10
  orotidine 5'-phosphate + diphosphate = orotate + 5-phospho-alpha-D-ribose 1-diphosphate [RHEA:10380]
  Cofactors: Mg(2+)
  Evidence for the pathway: by sequence model
Step 2 of 2: Orotidine 5'-phosphate decarboxylase, gene pyrF (BBta_0195), UniProt A5E8J8, EC 4.1.1.23
  orotidine 5'-phosphate + H(+) = UMP + CO2 [RHEA:11596]
  Function: Catalyzes the decarboxylation of orotidine 5'-monophosphate (OMP) to uridine 5'-monophosphate (UMP).
  Evidence for the pathway: by sequence model
